The Uncharacterized Archaeal/Bacterial Protein-11 (UABP11) Family (TC 9.B.264)

Transporter Classification Database family. Class 9: Incompletely Characterized Transport Systems; subclass 9.B: Putative transport proteins.

The Uncharacterized Archaeal/Bacterial Protein-11 (UBP11) Family

This family consists of uncharacterized proteins of 340 - 660 aas and 10 - 15 TMSs from a wide range of archaea and bacteria. This family may be distantly related to 9.B.97 and/or 9.B.263, but this possibility has not been established.